A KEGG ortholog group

Pathways
- Thermogenesis (map04714)

Diseases
- Fatal infantile cardioencephalomyopathy (H01200)
- Cytochrome c oxidase (COX) deficiency (H01368)

Functional classification
- KEGG Orthology (KO) > Brite Hierarchies > Protein families: genetic information processing > Mitochondrial biogenesis
- Mitochondrial biogenesis > Mitochondrial quality control factors > Mitochondrial respiratory chain complex assembly factors > Complex-IV assembly factors

Name of this ortholog: cytochrome c oxidase assembly factor 5
KEGG ortholog K18178
Symbol: COA5, PET191

Genes in model organisms
- Homo sapiens (human): COA5
- Mus musculus (house mouse): Coa5
- Drosophila melanogaster (fruit fly): CG13018
- Caenorhabditis elegans (nematode): coa-5
- Saccharomyces cerevisiae (budding yeast): PET191
- Arabidopsis thaliana (thale cress): AT1G10865
- Rattus norvegicus (rat): Coa5
- Danio rerio (zebrafish): coa5
- Schizosaccharomyces pombe (fission yeast): coa5
- Oryza sativa japonica (Japanese rice): 4347598

References
- Huigsloot M et al. A mutation in C2orf64 causes impaired cytochrome c oxidase assembly and mitochondrial cardiomyopathy. Am J Hum Genet 88:488-93 (2011) PMID:21457908
